Organism: Actinobacillus pleuropneumoniae serotype 5b (strain L20)

Sub-pathway: S-adenosyl-L-methionine from L-methionine
Step 1 of 1: S-adenosylmethionine synthase, gene metK (APL_1080), UniProt A3N186, EC 2.5.1.6
  L-methionine + ATP + H2O = S-adenosyl-L-methionine + phosphate + diphosphate [RHEA:21080]
  Cofactors: Mg(2+), K(+)
  Location: Cytoplasm
  Evidence for the pathway: by sequence model

Pathway: S-adenosyl-L-methionine biosynthesis (amino-acid biosynthesis) in Actinobacillus pleuropneumoniae serotype 5b (strain L20).
